Reactions of EC class 3.1.11 outside named pathways (BKMS-react)

- adenosine-5'-diphospho-5'-[DNA] diphosphatase (EC 3.1.11.7): adenosine-5'-diphospho-5'-(ribonucleotide)-[DNA] + H2O = AMP + 5'-phospho-(ribonucleotide)-[DNA]
   note: natural substrates, nucleotide
   ids: MetaCyc RXN-17914; BRENDA BR51983
- exodeoxyribonuclease (lambda-induced) (EC 3.1.11.3): oligonucleotides + H2O = 5'-phosphomononucleotides
   note: natural substrates, generic, polymer, nucleotide
   ids: MetaCyc 3.1.13.3-RXN; BRENDA BS92963
- exodeoxyribonuclease I (EC 3.1.11.1): deoxyribonucleate + H2O = deoxyribonucleate + 2'-deoxyribonucleoside 5'-monophosphate
   note: natural substrates, nucleotide
   ids: MetaCyc 3.1.11.1-RXN
- exodeoxyribonuclease III (EC 3.1.11.2): [DNA]-3'-hydroxyl + H2O = [DNA]-3'-hydroxyl + 2'-deoxyribonucleoside 5'-monophosphate
   note: The |FRAME: RXN-20426 "phosphatase"| activity of Exonuclease III removes a terminal 3'-phosphoryl group prior to initiating the exodeoxyribonuclease reaction |CITS: [6246343]|; natural substrates, nucleotide
   ids: MetaCyc 3.1.11.2-RXN
- exodeoxyribonuclease (lambda-induced) (EC 3.1.11.3): double stranded DNA + H2O = double stranded DNA + nucleoside 5'-monophosphate
   note: natural substrates, nucleotide
   ids: MetaCyc 3.1.11.3-RXN
- exodeoxyribonuclease (phage SP3-induced) (EC 3.1.11.4): single stranded DNA + H2O = 2'-deoxyribonucleoside 5'-monophosphate
   note: natural substrates, nucleotide
   ids: MetaCyc 3.1.11.4-RXN
- exodeoxyribonuclease VII (EC 3.1.11.6): single stranded DNA + H2O = ribonucleoside 5'-monophosphate + single-stranded oligodeoxyribonucleotide
   note: natural substrates, generic, polymer, nucleotide
   ids: MetaCyc 3.1.11.6-RXN
- exodeoxyribonuclease V (EC 3.1.11.5): double stranded DNA + H2O = 5'-phosphooligonucleotide
   note: natural substrates, generic, polymer, nucleotide
   ids: MetaCyc RXN0-2605
-  (EC 3.1.11): deoxyribonucleate + H2O = 2'-deoxyribonucleoside 5'-monophosphate
   note: natural substrates, nucleotide
   ids: MetaCyc RXN0-4961
-  (EC 3.1.11): double stranded DNA + H2O = single stranded DNA + 5'-phosphomononucleotide
   note: natural substrates, nucleotide
   ids: MetaCyc RXN0-5039
- exodeoxyribonuclease V (EC 3.1.11.5): double-stranded DNA = single-stranded DNA fragments
   note: natural substrates, nucleotide, protein
   ids: BRENDA BS363963
- exodeoxyribonuclease V (EC 3.1.11.5): double-stranded DNA = single-stranded DNA
   note: natural substrates, nucleotide
   ids: BRENDA BS363967
- exodeoxyribonuclease (lambda-induced) (EC 3.1.11.3): double-stranded DNA + H2O = single-stranded DNA + 5'-phospho-2'-deoxynucleotides
   note: natural substrates, nucleotide
   ids: BRENDA BS92962
- exodeoxyribonuclease (lambda-induced) (EC 3.1.11.3): single-stranded DNA + H2O = 5'-phosphomononucleotides
   note: natural substrates, nucleotide
   ids: BRENDA BS92964
- exodeoxyribonuclease V (EC 3.1.11.5): single stranded DNA + H2O = 5'-phosphomonoester oligonucleotides
   note: natural substrates, nucleotide
   ids: BRENDA BS92966
- exodeoxyribonuclease VII (EC 3.1.11.6): single-stranded DNA + H2O = hydrolyzed single-stranded DNA
   note: natural substrates, generic, nucleotide
   ids: BRENDA BS92969
- exodeoxyribonuclease I (EC 3.1.11.1): single-stranded oligodeoxyribonucleotide + H2O = single-stranded oligodeoxyribonucleotide + nucleoside 5'-monophosphate
   note: natural substrates, generic, nucleotide
   ids: BRENDA BS92956
- exodeoxyribonuclease I (EC 3.1.11.1): 3'-sticky-ended double-strand DNA + H2O = 3'-blunt-ended double-strand DNA + nucleoside 5'-monophosphate
   note: natural substrates, generic, nucleotide
   ids: BRENDA BS369723
- exodeoxyribonuclease I (EC 3.1.11.1): single-stranded polydeoxyribonucleotide + H2O = single-stranded oligodeoxynucleotide + nucleoside 5'-monophosphate
   note: natural substrates, generic, nucleotide
   ids: BRENDA BS92959
- exodeoxyribonuclease V (EC 3.1.11.5): double-stranded DNA = single stranged DNA
   note: natural substrates, generic, nucleotide
   ids: BRENDA BS363962
- adenosine-5'-diphospho-5'-[DNA] diphosphatase (EC 3.1.11.7): adenosine-5'-diphospho-5'-[DNA] + H2O = AMP + phospho-5'-[DNA]
   note: natural substrates, generic
   ids: BRENDA BR51982